TRIM27-mediated ubiquitination and degradation of TBK1 (Human)
Organism: Homo sapiens
Type: Gene Ontology causal activity model
Gene products: IRF3, PTPN11, SIGLEC1, TBK1, TRIM27, TYROBP

Activities in causal order:
1. virion binding, enabled by SIGLEC1 [biological aspect of ancestor: GO_REF:0000033]
   input: TYROBP [PMID 26358190]
   occurs in: plasma membrane [PMID 28129379]
   part of: negative regulation of type I interferon production [PMID 26358190]
   directly positively regulates (+) step 2 (TYROBP molecular adaptor activity) [biological aspect of ancestor: GO_REF:0000033]
2. molecular adaptor activity, enabled by TYROBP [direct assay: PMID 26358190]
   input: PTPN11 [PMID 26358190]; SIGLEC1 [PMID 26358190]
   occurs in: plasma membrane [PMID 26358190]
   part of: negative regulation of type I interferon production [PMID 26358190]
   directly positively regulates (+) step 3 (PTPN11 molecular adaptor activity) [direct assay: PMID 26358190]
3. molecular adaptor activity, enabled by PTPN11 [direct assay: PMID 26358190]
   input: TRIM27 [PMID 26358190]; TYROBP [PMID 26358190]
   occurs in: cytoplasm [PMID 26358190]
   part of: negative regulation of type I interferon production [PMID 26358190]
   directly positively regulates (+) step 4 (TRIM27 ubiquitin protein ligase activity) [direct assay: PMID 26358190]
4. ubiquitin protein ligase activity, enabled by TRIM27 [direct assay: PMID 26358190]
   input: TBK1 [PMID 26358190]
   occurs in: cytoplasm [PMID 26358190]
   part of: negative regulation of type I interferon production [PMID 26358190]
   directly negatively regulates (-) step 5 (TBK1 protein serine/threonine kinase activity) [direct assay: PMID 26358190]
5. protein serine/threonine kinase activity, enabled by TBK1 [direct assay: PMID 14703513]
   input: IRF3 [PMID 14703513]
   occurs in: cytoplasm [PMID 14703513]
   part of: positive regulation of type I interferon production [PMID 14703513]